dictamnine
Homo sapiens, Comparative Toxicogenomics Database, MeSH C026398

Dictamnine results in decreased phosphorylation of protein:
- AKT1, BRAF, GSK3B, MAPK1, MAPK3, MET, MTOR, PTK2, PXN, RAF1, STAT3 (PMID 34861243)

Dictamnine results in decreased expression of protein:
- BCL2, CD44, CDK1, CTNNB1, IL6, MKI67, MYC, VIM (PMID 34861243)
- CDH2, HIF1A, SNAI2 (PMID 30266538)

Dictamnine results in decreased expression of mRNA:
- BAG3, BCL2, BCL2L1, CDH2, MCL1, MET, VIM (PMID 34861243)

Dictamnine results in increased expression of protein:
- BBC3, IL1B, JUN, TP53 (PMID 34861243)
- CDH1 (PMID 30266538)

Dictamnine results in increased expression of mRNA:
- BAX, BID, CDH1 (PMID 34861243)

Dictamnine results in increased cleavage of protein:
- CASP3 (PMID 34861243)

Dictamnine binds to protein:
- MET (PMID 34861243)

Interactions in context:
- dictamnine inhibits the reaction [FGF protein results in increased phosphorylation of AKT1 protein] (PMID 34861243)
- [dictamnine co-treated with Oxygen deficiency] results in increased expression of CDH1 protein (PMID 30266538)
- dictamnine inhibits the reaction [TGFB1 protein results in decreased expression of CDH1 mRNA] (PMID 34861243)
- dictamnine inhibits the reaction [TGFB1 protein results in decreased expression of CDH1 protein] (PMID 34861243)
- dictamnine promotes the reaction [HIF1A protein affects the expression of CDH1 mRNA] (PMID 30266538)
- dictamnine promotes the reaction [HIF1A protein affects the expression of CDH1 protein] (PMID 30266538)
- dictamnine promotes the reaction [SNAI2 protein affects the expression of CDH1 mRNA] (PMID 30266538)
- dictamnine promotes the reaction [SNAI2 protein affects the expression of CDH1 protein] (PMID 30266538)
- [dictamnine co-treated with Oxygen deficiency] results in decreased expression of CDH2 protein (PMID 30266538)
- dictamnine inhibits the reaction [TGFB1 protein results in increased expression of CDH2 mRNA] (PMID 34861243)
- dictamnine inhibits the reaction [TGFB1 protein results in increased expression of CDH2 protein] (PMID 34861243)
- dictamnine promotes the reaction [HIF1A protein affects the expression of CDH2 mRNA] (PMID 30266538)
- dictamnine promotes the reaction [HIF1A protein affects the expression of CDH2 protein] (PMID 30266538)
- dictamnine promotes the reaction [SNAI2 protein affects the expression of CDH2 mRNA] (PMID 30266538)
- dictamnine promotes the reaction [SNAI2 protein affects the expression of CDH2 protein] (PMID 30266538)
- [dictamnine co-treated with Oxygen deficiency] results in decreased phosphorylation of EIF4E protein (PMID 30266538)
- [dictamnine co-treated with Oxygen deficiency] results in decreased phosphorylation of EIF4EBP1 protein (PMID 30266538)
- dictamnine inhibits the reaction [FGF protein results in increased phosphorylation of GSK3B protein] (PMID 34861243)
- dictamnine inhibits the reaction [FGF protein results in increased phosphorylation of MET protein] (PMID 34861243)
- dictamnine inhibits the reaction [FGF protein results in increased phosphorylation of MTOR protein] (PMID 34861243)
- dictamnine inhibits the reaction [Oxygen deficiency results in increased phosphorylation of GSK3B protein] (PMID 30266538)
- [dictamnine co-treated with HGF protein] results in decreased expression of MMP9 protein (PMID 34861243)
- dictamnine inhibits the reaction [HGF protein results in increased expression of MMP2 protein] (PMID 34861243)
- dictamnine inhibits the reaction [benzyloxycarbonylleucyl-leucyl-leucine aldehyde promotes the reaction [Oxygen deficiency results in increased expression of HIF1A protein]] (PMID 30266538)
- dictamnine inhibits the reaction [Oxygen deficiency results in increased expression of HIF1A protein] (PMID 30266538)
- dictamnine promotes the reaction [HIF1A protein affects the expression of OCLN mRNA] (PMID 30266538)
- dictamnine promotes the reaction [HIF1A protein affects the expression of OCLN protein] (PMID 30266538)
- dictamnine promotes the reaction [HIF1A protein affects the expression of VIM mRNA] (PMID 30266538)
- dictamnine promotes the reaction [HIF1A protein affects the expression of VIM protein] (PMID 30266538)
- dictamnine inhibits the reaction [Oxygen deficiency results in increased phosphorylation of MAPK1 protein] (PMID 30266538)
- dictamnine inhibits the reaction [Oxygen deficiency results in increased phosphorylation of MAPK14 protein] (PMID 30266538)
- dictamnine inhibits the reaction [Oxygen deficiency results in increased phosphorylation of MAPK3 protein] (PMID 30266538)
- dictamnine inhibits the reaction [Oxygen deficiency results in increased phosphorylation of MAPK8 protein] (PMID 30266538)
- [dictamnine co-treated with Oxygen deficiency] results in decreased phosphorylation of MTOR protein (PMID 30266538)
- [dictamnine co-treated with Oxygen deficiency] results in increased expression of OCLN protein (PMID 30266538)
- dictamnine promotes the reaction [SNAI2 protein affects the expression of OCLN mRNA] (PMID 30266538)
- dictamnine promotes the reaction [SNAI2 protein affects the expression of OCLN protein] (PMID 30266538)
- dictamnine results in decreased expression of and results in increased cleavage of PARP1 protein (PMID 34861243)
- [dictamnine co-treated with Oxygen deficiency] results in decreased phosphorylation of RPS6KB1 protein (PMID 30266538)
- dictamnine inhibits the reaction [Oxygen deficiency results in increased expression of SNAI2 protein] (PMID 30266538)
- dictamnine promotes the reaction [SNAI2 protein affects the expression of VIM mRNA] (PMID 30266538)
- dictamnine promotes the reaction [SNAI2 protein affects the expression of VIM protein] (PMID 30266538)
- dictamnine inhibits the reaction [TGFB1 protein results in increased expression of VIM mRNA] (PMID 34861243)
- dictamnine inhibits the reaction [TGFB1 protein results in increased expression of VIM protein] (PMID 34861243)
- [dictamnine co-treated with Oxygen deficiency] results in decreased expression of VIM protein (PMID 30266538)

Effects on cell and tissue processes:
- dictamnine results in decreased apoptotic chromosome condensation, in A549 Cells (PMID 34861243)
- dictamnine promotes the reaction [HIF1A protein affects apoptotic process], in HCT116 Cells (PMID 30266538)
- dictamnine promotes the reaction [SNAI2 protein affects apoptotic process], in HCT116 Cells (PMID 30266538)
- dictamnine results in increased apoptotic process, in HCT116 Cells (PMID 30266538)
- dictamnine results in increased apoptotic process, in A549 Cells (PMID 34861243)
- dictamnine results in decreased cell chemotaxis, in A549 Cells (PMID 34861243)
- dictamnine results in decreased cell growth, in HCT116 Cells (PMID 30266538)
- dictamnine results in decreased cell growth, in A549 Cells (PMID 34861243)
- dictamnine promotes the reaction [HIF1A protein affects cell migration], in Human Umbilical Vein Endothelial Cells (PMID 30266538)
- dictamnine promotes the reaction [SNAI2 protein affects cell migration], in Human Umbilical Vein Endothelial Cells (PMID 30266538)
- dictamnine results in decreased cell migration, in Human Umbilical Vein Endothelial Cells (PMID 30266538)
- dictamnine promotes the reaction [HIF1A protein affects cell population proliferation], in HCT116 Cells (PMID 30266538)
- dictamnine promotes the reaction [SNAI2 protein affects cell population proliferation], in HCT116 Cells (PMID 30266538)
- dictamnine results in decreased cell population proliferation, in HCT116 Cells (PMID 30266538)
- dictamnine results in decreased cell population proliferation, in A549 Cells (PMID 34861243)
- dictamnine results in decreased cell-substrate adhesion, in A549 Cells (PMID 34861243)
- dictamnine inhibits the reaction [HGF protein results in increased cellular metabolic process], in A549 Cells (PMID 34861243)
- dictamnine results in decreased cellular metabolic process, in A549 Cells (PMID 34861243)
- dictamnine results in decreased cellular metabolic process, in HeLa Cells (PMID 34861243)
- dictamnine results in decreased cellular metabolic process, in Hep G2 Cells (PMID 34861243)
- dictamnine results in decreased cellular metabolic process, in Kidney, Cell Line, Tumor (PMID 34861243)
- dictamnine results in decreased cellular metabolic process, in Lung, Cell Line, Tumor (PMID 34861243)
- dictamnine inhibits the reaction [[TGFB1 protein results in increased epithelial to mesenchymal transition] which results in decreased expression of CDH1 protein], in A549 Cells (PMID 34861243)
- dictamnine inhibits the reaction [[TGFB1 protein results in increased epithelial to mesenchymal transition] which results in increased expression of CDH2 protein], in A549 Cells (PMID 34861243)
- dictamnine inhibits the reaction [[TGFB1 protein results in increased epithelial to mesenchymal transition] which results in increased expression of VIM protein], in A549 Cells (PMID 34861243)
- dictamnine results in decreased epithelial to mesenchymal transition, in A549 Cells (PMID 34861243)
- [dictamnine results in decreased epithelial to mesenchymal transition] which results in decreased expression of CDH2 mRNA, in A549 Cells (PMID 34861243)
- [dictamnine results in decreased epithelial to mesenchymal transition] which results in decreased expression of CDH2 protein, in A549 Cells (PMID 34861243)
- [dictamnine results in decreased epithelial to mesenchymal transition] which results in decreased expression of VIM mRNA, in A549 Cells (PMID 34861243)
- [dictamnine results in decreased epithelial to mesenchymal transition] which results in decreased expression of VIM protein, in A549 Cells (PMID 34861243)
- [dictamnine results in decreased epithelial to mesenchymal transition] which results in increased expression of CDH1 mRNA, in A549 Cells (PMID 34861243)
- [dictamnine results in decreased epithelial to mesenchymal transition] which results in increased expression of CDH1 protein, in A549 Cells (PMID 34861243)
- dictamnine results in decreased homotypic cell-cell adhesion, in A549 Cells (PMID 34861243)
- dictamnine results in decreased homotypic cell-cell adhesion, in A549 Cells, Spheroids, Cellular (PMID 34861243)
- dictamnine results in decreased necrotic cell death, in A549 Cells (PMID 34861243)
- dictamnine results in decreased wound healing, spreading of cells, in A549 Cells (PMID 34861243)
